Type: protein
Organism: Homo sapiens

Targets:
[this protein] up-regulates the activity of GNA12 by binding. PMID 31160049
[this protein] up-regulates the activity of GNA13 by binding. PMID 35302493, PMID 37742189
[this protein] up-regulates the activity of GNA15 by binding. PMID 37742189, PMID 35302493
[this protein] up-regulates the activity of GNAI1 by binding. PMID 35302493, PMID 31160049
[this protein] up-regulates GNAI1 by binding. PMID 12038972
[this protein] up-regulates the activity of GNAI2 by binding. PMID 35302493
[this protein] up-regulates the activity of GNAI3 by binding. PMID 31160049
[this protein] up-regulates the activity of GNAO1 by binding. PMID 37742189, PMID 35302493, PMID 31160049
[this protein] up-regulates the activity of GNAZ by binding. PMID 31160049, PMID 35302493
[this protein] up-regulates GNB3 by binding. PMID 12038972
[this protein] up-regulates GNG12 by binding. PMID 12038972
[this protein] up-regulates the activity of SRC by binding. PMID 15331179
[this protein] up-regulates the quantity of EGFR by relocalization. PMID 28415726

Regulator: PTGER3
Identifier: P43115
Protein name: Prostaglandin E2 receptor EP3 subtype